Mir145a (MGI:MGI:2676830)
Organism: Mus musculus
Type: Gene Ontology causal activity model

Annotated activities:
- Mir145a acts causally upstream of or within regulation of smooth muscle cell proliferation [PMID 19816508]
- Mir145a acts causally upstream of or within cellular response to amino acid stimulus (occurs in liver) [PMID 20548288]
- Mir145a acts causally upstream of or within cellular response to ethanol [PMID 19091803]
- Mir145a acts causally upstream of or within cellular response to leukemia inhibitory factor [PMID 20439489]
- Mir145a acts causally upstream of or within long-term synaptic potentiation [PMID 25858512]
- Mir145a acts causally upstream of or within cellular response to estrogen stimulus [PMID 18791161]
- Mir145a acts causally upstream of or within aorta smooth muscle tissue morphogenesis [PMID 19816508]
- Mir145a acts causally upstream of or within cardiac vascular smooth muscle cell differentiation (occurs in aorta) [PMID 19816508]
Other statements:
- Mir145a (part of RISC complex) [PMID 23185045]